Co-expression network analysis of osteosarcoma
Biological analysis of cancer specific microRNAs on function modeling in osteosarcoma. Hao Wang, et al. Sci Rep. 2017;7:5382. PMC5511279, Figure 3

Co-expression network analysis of osteosarcoma. Significantly coefficient KEGG pathway network (a, left) was visualized with augmented index degrees (circles from cyan to red). Co-expressed DEGs were integrated into networks using bioinformatics methodology (b, right). Positive/negative function among common genes (rectangles, blue) and even tightly clustered elements (purple and green) were displayed with different colors (red and black).

Possible Homo sapiens genes, matched automatically to the figure's text: MAPK14, MAPK12, MAPK8, MAPK11, MAPK13, MAPK10, MAPK9, MAPK3, MAPK1
